Alternative signaling in the presence of cyclosporine A
The Role of MAPK in Drug-Induced Kidney Injury. Hilary Cassidy, et al. J Signal Transduct. 2012;2012:463617. PMC3317229, F5

Alternative signaling in the presence of cyclosporine A. In normal, signaling calcineurin binds to and dephosphorylates NFAT, allowing it to enter the nucleus where it induces IL-2 expression. In the presence of cyclosporine this pathway is blocked by the binding of the cyclosporine/cyclophilin complex to calcineurin, which prevents the subsequent binding to NFAT. Alternative signaling occurs via the induction of a MAPK cascade, resulting in the expression of IL-2.

Automatic matches of the figure's words to Homo sapiens gene names (unchecked): PRKCQ, SMAD2, PRKCI, PRKCZ, SMAD1, SMAD3, PRKCG, PRKCH, CALM3, MAPK8, MAPK9, CALM2, NFATC1, MAPK12, MAPK11, SMAD4, PRKCE, SMAD6, NFATC3, MAP2K1, SMAD5, CALM1, PPP3R2, PRKCA, NFAT5, IL2, MAPK3, NFATC2, PRKCD, PRKD3, MAPK10, MAPK13, SMAD7, MAPK1, PPP3CA, PPP3CB, MAP2K7, NFATC4, PPP3R1, MAP2K4, MAP2K6, SMAD9, MAP2K2, MAP2K3, MAP2K5, PRKCB, MAPK14, PPP3CC
